EC 1.14.99.19: plasmanylethanolamine desaturase (BRENDA)
Synonyms: 1-O-alkyl-2-acyl-sn-glycero-3-phosphorylethanolamine desaturase, alkylacylglycero-phosphorylethanolamine dehydrogenase, alkylacylglycerophosphoethanolamine desaturase, dehydrogenase, alkyl-acylglycerophosphorylethanolamine, DELTA1'-alkyl desaturase, desaturase, alkylacylglycerophosphorylethanolamine, plasmanyl D1'-desaturase, plasmanylethanolamine D1-desaturase